MNXR194643: reaction in the MetaNetX namespace

Reaction: trichobrasilenol + diphosphate = (2E,6E)-farnesyl diphosphate + H2O
Mass and charge balanced.
Compounds:
- trichobrasilenol (MNXM1128677; chebi:167379), C15H26O, charge 0, SMILES C/C(CO)=C1/CC(C)(C)C[C@@H]2[C@@H]1CC[C@@H]2C
- diphosphate (MNXM11; chebi:33019), HO7P2, charge -3, SMILES [H]OP(=O)([O-])OP(=O)([O-])[O-]
- (2E,6E)-farnesyl diphosphate (MNXM1363833; chebi:175763), C15H25O7P2, charge -3, SMILES CC(C)=CCC/C(C)=C/CC/C(C)=C/COP(=O)([O-])OP(=O)([O-])[O-]
- H2O (WATER; mnx:WATER), H2O, charge 0, SMILES [H]O[H]

The same reaction in each source database:
- Rhea 66644: (2E,6E)-farnesyl diphosphate + H2O = trichobrasilenol + diphosphate
